Organism: Brucella melitensis biotype 2 (strain ATCC 23457)

Sub-pathway: L-valine from pyruvate
Step 2 of 4: Ketol-acid reductoisomerase (NADP(+)), gene ilvC (BMEA_A1427), UniProt C0RE20, EC 1.1.1.86
  (2R)-2,3-dihydroxy-3-methylbutanoate + NADP(+) = (2S)-2-acetolactate + NADPH + H(+) [RHEA:22068]
  (2R,3R)-2,3-dihydroxy-3-methylpentanoate + NADP(+) = (S)-2-ethyl-2-hydroxy-3-oxobutanoate + NADPH + H(+) [RHEA:13493]
  Cofactors: Mg(2+)
  Function: Involved in the biosynthesis of branched-chain amino acids (BCAA). Catalyzes an alkyl-migration followed by a ketol-acid reduction of (S)-2-acetolactate (S2AL) to yield (R)-2,3-dihydroxy-isovalerate. In the isomerase reaction, S2AL is rearranged via a Mg-dependent methyl migration to produce 3-hydroxy-3-methyl-2-ketobutyrate (HMKB). In the reductase reaction, this 2-ketoacid undergoes a metal-dependent reduction by NADPH to yield (R)-2,3-dihydroxy-isovalerate.
  Evidence for the pathway: by sequence model
Step 3 of 4: Dihydroxy-acid dehydratase, gene ilvD (BMEA_A0105), UniProt C0RGF9, EC 4.2.1.9
  (2R)-2,3-dihydroxy-3-methylbutanoate => 3-methyl-2-oxobutanoate + H2O [RHEA:24809]
  (2R,3R)-2,3-dihydroxy-3-methylpentanoate => (S)-3-methyl-2-oxopentanoate + H2O [RHEA:27694]
  Cofactors: [2Fe-2S] cluster, Mg(2+)
  Evidence for the pathway: by sequence model

Pathway: L-valine biosynthesis (amino-acid biosynthesis) in Brucella melitensis biotype 2 (strain ATCC 23457).
